Reaction: 2,6-Dichloroindophenol + Heptanoyl-CoA <-> trans-Hept-2-enoyl-CoA + Reduced 2,6-dichlorophenolindophenol (SABIO-RK)

Bos taurus: butyryl-CoA dehydrogenase (EC 1.3.8.1), ACADS (Q3ZBF6). Source: The suicide inactivation of ox liver short-chain acyl-CoA dehydrogenase by propionyl-CoA. Formation of an FAD adduct (PMID 4062874).
  2,6-Dichloroindophenol + Heptanoyl-CoA => Reduced 2,6-dichlorophenolindophenol + trans-Hept-2-enoyl-CoA; tissue liver; rate law Michaelis-Menten; pH 7.6, 25 °C; kcat 0.25 s^-1